Organism: Homo sapiens
Source: CollecTRI2
Regulator class: DNA-binding transcription factor
Content: signed links from curated resources and from text mining of abstracts (ExTRI2); counts in brackets are statements of an increase or a decrease

Activated targets (16):
- BMP8A (bone morphogenetic protein 8a): ExTRI2; PMID 31656161
- KEAP1 (kelch like ECH associated protein 1): ExTRI2; PMID 30811526
- PPARG (peroxisome proliferator activated receptor gamma): ExTRI2; PMID 21914845
- MYCN (MYCN proto-oncogene, bHLH transcription factor): Pavlidis2021; PMID 24832538
- ZIC5 (Zic family zinc finger 5): Pavlidis2021; PMID 24648413
- NEUROG1 (neurogenin 1): Pavlidis2021; PMID 24832538
- LCN2 (lipocalin 2): ExTRI2 (3 up, 0 down); PMID 27551519, 28467300
- FOXC2 (forkhead box C2): ExTRI2; PMID 30332639
- HNF4A (hepatocyte nuclear factor 4 alpha): ExTRI2; PMID 30753902
- NR5A2 (nuclear receptor subfamily 5 group A member 2): Pavlidis2021; PMID 24648413
- CXCL8 (C-X-C motif chemokine ligand 8): ExTRI2 (2 up, 0 down); PMID 34799554
- CXCR2 (C-X-C motif chemokine receptor 2): ExTRI2 (2 up, 0 down); PMID 34799554
- CTNNB1 (catenin beta 1): ExTRI2; PMID 11564756
- GATA2 (GATA binding protein 2): ExTRI2; PMID 30332639
- ASCL1 (achaete-scute family bHLH transcription factor 1): ExTRI2; PMID 37660160
- NFE2L2 (NFE2 like bZIP transcription factor 2): ExTRI2; PMID 30811526

Repressed targets (12):
- DKK4 (dickkopf Wnt signaling pathway inhibitor 4): ExTRI2 (0 up, 5 down); PMID 28450117
- EPHB3 (EPH receptor B3): ExTRI2 (1 up, 1 down); PMID 27333864
- FOXA2 (forkhead box A2): ExTRI2 (0 up, 2 down); PMID 26675138
- IGFBP6 (insulin like growth factor binding protein 6): TFactS; PMID 14737101
- IVL (involucrin): ExTRI2 (0 up, 2 down); PMID 27551519
- LEF1 (lymphoid enhancer binding factor 1): ExTRI2 (0 up, 2 down); PMID 36869101, 36576725
- LGR5 (leucine rich repeat containing G protein-coupled receptor 5): ExTRI2 (0 up, 2 down); PMID 36833408
- NANOG (Nanog homeobox): ExTRI2, SIGNOR, GEREDB (0 up, 4 down); PMID 16894029, 18591252, 31322782
- OTX2 (orthodenticle homeobox 2): ExTRI2; PMID 36869101
- POU5F1 (POU class 5 homeobox 1): ExTRI2; PMID 18467660
- RBPJ (recombination signal binding protein for immunoglobulin kappa J region): ExTRI2; PMID 37296573
- TFCP2L1 (transcription factor CP2 like 1): ExTRI2; PMID 29513567

Targets with no sign in the literature, given a positive sign by the database's default rules (1):
- SDC2 (syndecan 2): ExTRI2; PMID 35127947

Regulator: TCF7L1 (transcription factor 7 like 1)
